Reaction: isomaltose (MNXM1107787) [side 1] = isomaltose (MNXM1107787) [side 2]
Mass and charge balanced. Transport between compartments.
Compounds:
- isomaltose (MNXM1107787; chebi:28189), C12H22O11, charge 0, SMILES OC[C@H]1O[C@H](OC[C@H]2OC(O)[C@H](O)[C@@H](O)[C@@H]2O)[C@H](O)[C@@H](O)[C@@H]1O

The same reaction in each source database:
- BiGG: Isomaltose [model boundary] = Isomaltose [extracellular]
- BiGG: Isomaltose C12H22O11 [model boundary] = Isomaltose C12H22O11 [extracellular]
- ModelSEED: Brachiose [outside] = Brachiose [inside]

Names: Exchange of Isomaltose; TRANS-RXNAVI-26433.ce.brachyexp.CPD-1243_CPD-1243

Source identifiers: BiGG EX_HC00229_e, BiGG EX_isomal_e, ModelSEED rxn29402
MetaNetX MNXR142884
